HoxA10-mediated inhibition of HBV replication
HoxA10 Facilitates SHP-1-Catalyzed Dephosphorylation of p38 MAPK/STAT3 To Repress Hepatitis B Virus Replication by a Feedback Regulatory Mechanism. Qingyu Yang, et al. J Virol. 2019 Apr 1;93(7):e01607-18. PMC6430538, F8

Proposed mechanism of HoxA10-mediated inhibition of HBV replication. (Left) HBV life cycle. HBV virions enter the cell through the sodium taurocholate cotransporting polypeptide (NTCP) receptor and release rcDNA-containing nucleocapsids into cytoplasm. rcDNA is transported to the nucleus and forms cccDNA. Transcription of cccDNA by RNA polymerase (Pol) produces 4 pregenomic RNAs (pgRNAs) (3.5 kb, 2.4 kb, 2.1 kb, and 0.7 kb) encoding surface antigens, core or HBeAg, X, and DNA polymerase. The pgRNA is encapsidated, together with polymerase, and reverse transcribed into negative-strand DNA [(−)DNA] inside the nucleocapsid. Positive-strand DNA [(+)DNA] synthesis from (−)DNA generates rcDNA and forms HBV virions, which are released from the cells. (Right) HBV replication activation. In response to HBV infection or other stimuli, p38 MAPK is activated by phosphorylation, enters the nucleus, and phosphorylates STAT3. Activated STAT3 binds the EnhI/X promoter to facilitate HBV gene expression. (Middle) HBV replication repression. HBV activates HoxA10, which subsequently inhibits HBV replication through several strategies. First, HoxA10 directly interacts with p38 MAPK to repress the signaling pathway. Second, HoxA10 recruits SHP-1 to facilitate p38 MAPK dephosphorylation, which leads to repression of STAT3. Third, HoxA10 directly binds the HBV X promoter to compete with STAT3 and repress HBV genome transcription. TGF-β, transforming growth factor β; GPCR, G-protein-coupled receptor.

Text mining of the figure suggests these Homo sapiens genes: MAPK11, NMUR1, SLC10A1, MAPK1, HOXA10, LHB, MAPK14, MAPK9, MAPK3, MAPK8, MAP2K4, TGFB3, MAPK13, MAPK12, SHB, MAPK10, MAP3K1, PTPN6, MAP3K12, TGFB2, TGFB1, STAT3
